Tetraconazole: biotransformation pathway (enviPath, EAWAG-SOIL)

In the laboratory, the aerobic degradation of tetraconazole was studied, in two separate studies, in four different soils at 20-25°C, in the dark. No significant degradation was observed with extractable radioactivity almost completely found as parent compound (approx. 82% AR with 16% as bound residue after one year and 90-92% AR with 5-7% as bound residue after 100 days). No significant level of metabolites and CO2 was produced at the end of the studies in the four soils tested.